# C1a-C1b:*-C6a:C2c-C2c
KEGG reaction class RC00942 (atom-type changes at the reaction centre, the different atoms and the matched atoms)

Substrate-product pairs:
* 3-Methylcrotonyl-CoA / 3-Methylglutaconyl-CoA
* 3-(4-Methylpent-3-en-1-yl)pent-2-enedioyl-CoA / Geranoyl-CoA

Reactions:
* ATP + 3-Methylcrotonyl-CoA + HCO3- <=> ADP + Orthophosphate + 3-Methylglutaconyl-CoA (R04138)
* ATP + Geranoyl-CoA + HCO3- <=> ADP + Orthophosphate + 3-(4-Methylpent-3-en-1-yl)pent-2-enedioyl-CoA (R03494)

Pathways:
* Valine, leucine and isoleucine degradation (rn00280)
* Pinene, camphor and geraniol degradation (rn00907)
* Metabolic pathways (rn01100)
* Microbial metabolism in diverse environments (rn01120)

Orthologs:
* 3-methylcrotonyl-CoA carboxylase alpha subunit [EC:6.4.1.4] (K01968)
* 3-methylcrotonyl-CoA carboxylase beta subunit [EC:6.4.1.4] (K01969)
* geranyl-CoA carboxylase alpha subunit [EC:6.4.1.5] (K13777)
* geranyl-CoA carboxylase beta subunit [EC:6.4.1.5] (K13778)
